CENPE (Homo sapiens): relations recorded in PhosphoSitePlus

CENPE has its phosphorylation controlled by MAPK1 [PMID 9744883, 16565220, 18669648, 19691289, 20860994, 21712546 and 11 more].